Kinetic measurements of one enzymatic reaction
Bos taurus: protein-tyrosine-phosphatase (EC 3.1.3.48).
  forward direction; rate law Michaelis-Menten; recombinant; pH 5.5, 37 °C; Km(Phosphotyrosine) 0.00061 ± 4e-05 M, kcat/Km(Phosphotyrosine) 2.43e+04 M^-1 s^-1, kcat 14.6 ± 0.6 s^-1
  forward direction; rate law Michaelis-Menten; recombinant; pH 5.5, 37 °C; kcat/Km(Phosphotyrosine) 2000 M^-1 s^-1, Km(Phosphotyrosine) 0.00582 ± 0.0001 M, kcat 11.9 ± 0.5 s^-1
Lupinus luteus: acid phosphatase (EC 3.1.3.2). Source: Purification and characterization of acid phosphatase from yellow lupin (Lupinus luteus) seeds (PMID 9300805).
  forward direction; tissue seed; rate law Michaelis-Menten; recombinant; pH 5.4, 30 °C; Vmax 0.02745 ± 0.001783 katal g^-1, Vmax/Km(Phosphotyrosine) 19.2 katal M^-1 g^-1, Km(Phosphotyrosine) 0.00143 ± 0.0003 M
Mus musculus: Phosphoric monoester hydrolases (EC 3.1.3).
  forward direction; rate law Michaelis-Menten; recombinant; pH 5.5, 37 °C; Vmax 20 s^-1, Km(Phosphotyrosine) 0.015 M, concentration(Mg2+) 0.008 M
Mus musculus: protein-tyrosine-phosphatase (EC 3.1.3.48), Eya3 (P97480). Source: Branchio-oto-renal syndrome associated mutations in Eyes Absent 1 result in loss of phosphatase activity (PMID 16797546).
  forward direction; Km(Phosphotyrosine) 0.0023 ± 0.0006 M, kcat 120 ± 17 s^-1
  forward direction; Km(Phosphotyrosine) 0.0017 ± 0.00025 M, kcat 108 ± 9 s^-1
Musa acuminata: acid phosphatase (EC 3.1.3.2). Source: Purification and characterization of banana fruit acid phosphatase (PMID 11800388).
  forward direction; tissue fruit; rate law Michaelis-Menten; pH 5.8, 45 °C; Vmax 0.008484 katal g^-1, Vmax/Km(Phosphotyrosine) 4.733 katal M^-1 g^-1, Km(Phosphotyrosine) 0.00179 M, specific enz. activity 8.333e-08 to 3.333e-07 katal l^-1
Solanum lycopersicum: acid phosphatase (EC 3.1.3.2), P83379. Source: Purification and characterization of two secreted purple acid phosphatase isozymes from phosphate-starved tomato (Lycopersicon esculentum) cell cultures (PMID 12473124).
  forward direction; rate law Michaelis-Menten; pH 5.3, 40 °C; Vmax/Km(Phosphotyrosine) 3.933 katal M^-1 g^-1, concentration(Phosphotyrosine) 0 to 0.005 M, specific enz. activity 4.167e-07 to 4.167e-06 katal l^-1, Vmax 0.008267 katal g^-1, Km(Phosphotyrosine) 0.0021 M

Reaction: H2O + Phosphotyrosine <-> Phosphate + Tyrosine (SABIO-RK)